# ribonucleoside-triphosphate reductase (Anaerobic ribonucleoside-triphosphate reductase, nrdD, UniProt P28903)

Organism: Escherichia coli K-12
Cofactors: Adenosine triphosphate, dGTP, Thymidine 5'-triphosphate, Potassium, Magnesium, Zinc (II) ion, 4Fe-4S
EC: 1.17.4.2
Copies in the complex: 2

## Function
Involved in catalytic activity. 2'-deoxyribonucleoside triphosphate + thioredoxin disulfide + H(2)O = ribonucleoside triphosphate + thioredoxin.

## Reactions catalysed
Guanosine triphosphate + a reduced flavodoxin => dGTP + an oxidized flavodoxin + Water
Adenosine triphosphate + a reduced flavodoxin => an oxidized flavodoxin + Water + dATP
Cytidine triphosphate + a reduced flavodoxin => Water + an oxidized flavodoxin + dCTP
Uridine triphosphate + a reduced flavodoxin => Water + an oxidized flavodoxin + Deoxyuridine triphosphate